Regulated entity: ATP5F1B
Type: protein
Organism: Homo sapiens
Identifier: P06576
Protein name: ATP synthase F(1) complex subunit beta, mitochondrial

Curated causal relations that act on it:
1. MTFP1 (Mitochondrial fission process protein 1) stabilizes ATP5F1B by binding.
  Evidence (PMID 41663153; Homo sapiens, PANC-1 cell): We revealed MTFP1, a protein that plays an important role in cell viability and mitochondrial dynamics, as a driver of PDAC liver colonisation. Mechanistically, MTFP1 is recognised as a novel ATP synthase modulator through its interaction with numerous ATP synthase subunits, thereby enhancing oxidative phosphorylation (OXPHOS). Strikingly, MTFP1 OE had no significant impact on the stability of ATP5A1, ATP5B and ATP5O in total lysates (online supplemental figure S4J,K); however, it dramatically slowed the degradation of these subunits in the mitochondria (figure 4H–J, online supplemental figure S4L), suggesting that MTFP1 acted as an ATP synthase modulator.